A KEGG ortholog group

Name of this ortholog: tsukubadiene synthase
KEGG ortholog K25134
EC: 4.2.3.159
